Relations of Homo sapiens CD55 in Comparative Toxicogenomics Database, through Pathway Commons
Pathway Commons computed the links between genes from records about chemicals. Many just mean that two genes share a chemical or a treatment in the cited papers.

CD55 controls expression of C3 [PMID 22553215].
CD55 has its expression controlled by AHR [PMID 22553215]; CYP1A1 [PMID 22553215]; IL1B; INS [PMID 28628672]; NOG [PMID 27188386]; PIK3CA [PMID 20453058]; RELA [PMID 22553215]; TGFB1 [PMID 30165855].
CD55 is affected by (-)-anisomycin [PMID 24247028]; (-)-demecolcine [PMID 23649840]; 1,1,1-Trichloro-2-(o-chlorophenyl)-2-(p-chlorophenyl)ethane [PMID 18204070]; 1-naphthyl isothiocyanate [PMID 27344345]; 17beta-estradiol [PMID 17010207, 18191855, 19167446, 30165855, 31614463]; 2,3,7,8-tetrachlorodibenzodioxine [PMID 22553215, 32109520]; 3-isobutyl-1-methyl-7H-xanthine [PMID 28628672]; 3-methylcholanthrene [PMID 20348232]; 4,4'-sulfonyldiphenol [PMID 28628672]; AM-251 [PMID 16500647]; Arsenic Trioxide [PMID 29633893]; Delta(9)-tetrahydrocannabinol [PMID 32103029]; Enterolactone [PMID 19167446]; N(alpha)-methyl-L-tryptophan [PMID 31054353]; N-methyl-4-phenylpyridinium [PMID 24810058, 28801915]; Silver [PMID 22342292]; T-2 toxin [PMID 31863870]; Vincristine [PMID 23649840]; Zinc deficiency [PMID 18593933]; aflatoxin B1 [PMID 27153756]; all-trans-retinoic acid [PMID 16249480, 33167477]; antimycin A [PMID 33512557]; arsenite(3-) [PMID 22959463]; azoxystrobin [PMID 33512557]; benzo[a]pyrene [PMID 27901495].
CD55 is affected by benzo[a]pyrene diol epoxide I [PMID 19150397, 20382639]; bisphenol A [PMID 30903817, 31601247, 32387340]; butanal [PMID 26079696]; cadmium selenide [PMID 22342292]; cannabidiol [PMID 27932991]; carbamazepine [PMID 25979313]; cisplatin [PMID 27594783]; cobalt dichloride [PMID 19376846]; colforsin daropate hydrochloride [PMID 22553215]; copper(II) sulfate [PMID 19549813]; cosmetic [PMID 33325755]; coumestrol [PMID 19167446]; crocidolite asbestos [PMID 18687144]; curcumin [PMID 17999991]; cyclosporin A [PMID 20106945, 21632981, 25562108, 27344345, 27989131]; deoxynivalenol [PMID 22846391, 24247028]; dexamethasone [PMID 28628672]; dicrotophos [PMID 28302478]; dorsomorphin [PMID 27188386]; doxorubicin [PMID 25529476, 29803840]; flame retardant [PMID 33325755]; fullerene [PMID 22342292]; fulvestrant [PMID 31601247]; indometacin [PMID 28628672]; ionomycin [PMID 24247028].
CD55 is affected by lead(0) [PMID 28903495]; leflunomide [PMID 28988120]; methotrexate [PMID 25575725]; methyl methanesulfonate [PMID 23649840]; methylisothiazolinone [PMID 31629900]; methylmercury chloride [PMID 23179753, 27188386]; naphthoquinone [PMID 23811387]; niclosamide [PMID 36318118]; panobinostat [PMID 26272509, 27188386]; paracetamol [PMID 21420995, 33387578]; paraquat [PMID 35182771]; perfluorooctanoic acid [PMID 26879310, 33325755]; phenobarbital [PMID 19159669, 23091169]; phytoestrogen [PMID 33325755]; picoxystrobin [PMID 33512557]; piroxicam [PMID 21858171]; plasticiser [PMID 33325755]; poly(ethylene glycol) [PMID 24888373]; propanal [PMID 26079696]; quercetin [PMID 21632981]; ribonucleotide; silicon dioxide [PMID 25895662]; sodium arsenite [PMID 16322246, 28595984, 34032870, 37682722]; sunitinib [PMID 31533062]; tebufenpyrad [PMID 33512557].
CD55 is affected by tert-butyl hydroperoxide [PMID 15336504]; testosterone [PMID 33359661]; thapsigargin [PMID 24247028]; torcetrapib [PMID 23228038]; troglitazone [PMID 19140230, 28973697]; tunicamycin [PMID 17127020, 29453283, 33545341]; urethane [PMID 28818685]; valproic acid [PMID 17292431, 17963808, 23179753, 23527032, 25979313, 26272509 and 2 more]; zoledronic acid [PMID 20977926, 24714768, 28871336].
CD55 is in a complex with AHR.